Reaction: Tryptophanyl-Valyl-Aspartate (MNXM744954) [side 1] = Tryptophanyl-Valyl-Aspartate (MNXM744954) [side 2]
Mass and charge balanced. Transport between compartments.

The same reaction in each source database:
- BiGG: Tryptophanyl-Valyl-Aspartate [model boundary] = Tryptophanyl-Valyl-Aspartate [extracellular]

Names: Exchange of TrpValAsp

Source identifiers: BiGG EX_trpvalasp_e
MetaNetX MNXR157193
